A biochemical reaction

[Equation]
(19E)-Geissoschizine + Oxygen + [Reduced NADPH---hemoprotein reductase] <=> Akuammicine + Formate + [Oxidized NADPH---hemoprotein reductase] + H2O

[Compounds]
H2O (C00001, H2O)
Oxygen (C00007, O2)
Formate (C00058, CH2O2)
(19E)-Geissoschizine (C02151, C21H24N2O3)
[Reduced NADPH---hemoprotein reductase] (C03024)
[Oxidized NADPH---hemoprotein reductase] (C03161)
Akuammicine (C09025, C20H22N2O2)

The reaction described above: (19E)-geissoschizine,[reduced NADPH-hemoprotein reductase]:oxygen oxidoreductase (akuammicine-forming)
KEGG reaction R13381

[Enzymes]
(19E)-geissoschizine oxidase (EC 1.14.19.80)
